Tifluadom
Type: chemical
Organism: Homo sapiens
Identifier: CHEBI:9591

Targets:
1. Tifluadom (chemical) up-regulates the activity of OPRK1 by chemical activation. PMID 9262330